Organism: Streptococcus pneumoniae (strain ATCC BAA-255 / R6)

Member: Acyl carrier protein, gene acpP (spr0378), UniProt P0A2W1
  Location: Cytoplasm
  Function: Carrier of the growing fatty acid chain in fatty acid biosynthesis.
  Evidence for the pathway: by sequence model
Member: Beta-ketoacyl-[acyl-carrier-protein] synthase III, gene fabH (spr0377), UniProt P0A3C6, EC 2.3.1.180
  malonyl-[ACP] + acetyl-CoA + H(+) = 3-oxobutanoyl-[ACP] + CO2 + CoA [RHEA:12080]
  Location: Cytoplasm
  Evidence for the pathway: by sequence model
Member: Trans-2-decenoyl-[acyl-carrier-protein] isomerase, gene fabM (spr0375), UniProt Q8DR19, EC 5.3.3.14
  (2E)-decenoyl-[ACP] = (3Z)-decenoyl-[ACP] [RHEA:23568] PMID:12237320
  Function: Catalyzes the isomerization of trans-2-decenoyl-ACP to cis-3-decenoyl-ACP. Most active with 10-carbon enoyl-ACP. Can also use 12-carbon enoyl-ACP as substrate, but not 14- and 16-carbon enoyl-ACP.
  Evidence for the pathway: experimental (PMID:12237320)

Pathway: fatty acid biosynthesis (lipid metabolism) in Streptococcus pneumoniae (strain ATCC BAA-255 / R6).
